AMP biosynthesis via de novo pathway in Streptomyces griseus subsp. griseus (strain JCM 4626 / CBS 651.72 / NBRC 13350 / KCC S-0626 / ISP 5235)

Class: Purine metabolism

Sub-pathway: AMP from IMP
Step 1 of 2: Adenylosuccinate synthetase, gene purA (SGR_3404), UniProt B1VMC3, EC 6.3.4.4
  IMP + L-aspartate + GTP = N(6)-(1,2-dicarboxyethyl)-AMP + GDP + phosphate + 2 H(+) [RHEA:15753]
  Cofactors: Mg(2+)
  Location: Cytoplasm
  Function: Plays an important role in the de novo pathway of purine nucleotide biosynthesis. Catalyzes the first committed step in the biosynthesis of AMP from IMP.
  Evidence for the pathway: by sequence model
